A drug group

The drug group described above: Triclofos
KEGG drug group DG00925

## Members
D08634  Triclofos (INN)
D00388  Triclofos sodium (JP18/USAN)  <JP>

## Comment
ATC code: N05CM07
